Histamine H2 receptor (gene HRH2, UniProt P25021, HMDBP02157, locus 5q35.2); also called Gastric receptor I, H2R, HH2R

Organism: Homo sapiens
Type: enzyme
Location: Cell membrane; Multi-pass membrane protein
General function: Involved in G-protein coupled receptor protein signaling pathway
Specific function: The H2 subclass of histamine receptors mediates gastric acid secretion. Also appears to regulate gastrointestinal motility and intestinal secretion. Possible role in regulating cell growth and differentiation. The activity of this receptor is mediated by G proteins which activate adenylyl cyclase and, through a separate G protein-dependent mechanism, the phosphoinositide/protein kinase (PKC) signaling pathway
Domains: 7tm_1 (PF00001)

Associated metabolites:
Ranitidine; Famotidine; Histamine; Betazole (PMID 2892392, 3661710, 2886642, 2874214, 7213132, 11752352); Cimetidine (PMID 11752352, 10950107, 8863950, 16723495); Nizatidine (PMID 11752352, 1843561, 2858133, 2877081, 2567267, 2895808); Epinastine (PMID 16131920); Methantheline (PMID 6116801); Doxepin (PMID 2897127, 2141000); Roxatidine acetate (PMID 20718616)

Pathways:
Betazole Action Pathway (SMP00736); Cimetidine Action Pathway (SMP00232); Cimetidine Metabolism Pathway (SMP00617); Esomeprazole Action Pathway (SMP00225); Famotidine Action Pathway (SMP00231); Gastric Acid Production (SMP00589); Intracellular Signalling Through Histamine H2 Receptor and Histamine (SMP00335); Lafutidine H2-Antihistamine Action (SMP51038); Lansoprazole Action Pathway (SMP00227); Metiamide Action Pathway (SMP00735); Nizatidine Action Pathway (SMP00233); Omeprazole Action Pathway (SMP00226); Pantoprazole Action Pathway (SMP00228); Pirenzepine Action Pathway (SMP00246); Rabeprazole Action Pathway (SMP00229); Ranitidine Action Pathway (SMP00230); Roxatidine acetate Action Pathway (SMP00734)

Gene Ontology:
Component: membrane part; intrinsic to membrane; integral to membrane; cell part
Function: g-protein coupled amine receptor activity; g-protein coupled receptor activity; histamine receptor activity; molecular transducer activity; signal transducer activity; receptor activity; transmembrane receptor activity
Process: signaling; signaling pathway; cell surface receptor linked signaling pathway; g-protein coupled receptor protein signaling pathway

References:
PMID 15014171, PMID 19054851, PMID 1714721, PMID 7755641, PMID 10371214, PMID 8817552, PMID 9374694